Pathway figure: TM4SF5-Mediated Regulation of Hepatocyte Transporters during Metabolic Liver Diseases
Paper: TM4SF5-Mediated Regulation of Hepatocyte Transporters during Metabolic Liver Diseases. Ji Eon Kim, et al. Int J Mol Sci. 2022 Aug;23(15):8387. PMC9369364, F3
Possible Homo sapiens genes, matched automatically to the figure's text: AFP, CD34, NDUFA13, SOCS1, SOCS3, CCL2, CCL5, TM4SF5, SIRT1
Possible Mus musculus genes, matched automatically to the figure's text: Afp, Cd34, Socs1, Socs3, Ccl2, Ccl5, Tm4sf5, Sirt1, fa

Caption: TM4SF5-mediated liver disease development. Healthy livers can be injured by different stimuli, including excessive nutrients, leading to lipid toxicity and hepatocyte damage. Following chronic damage, components of the inflammatory environment, including TGFβ1, CCL, CCL5, etc., can induce TM4SF5 expression in hepatocytes. Enhanced TM4SF5 can play roles in the regulation of the immunometabolic pathway and activity, consequently leading to the development of nonalcoholic steatosis (NAFL) with increased lipid uptake and accumulation, nonalcoholic steatohepatitis (NASH) with further inflammation and immune cell infiltration, fibrosis with STAT3-mediated extracellular matrix (i.e., collagen type I, laminin γ2, etc.) deposition, and eventually, hepatocellular carcinoma (HCC) with increased expression levels of AFP (α-fetoprotein), FUCA (α-L-Fucosidase 1), CD34 (CD34 antigen), laminin γ2, etc. TM4SF5-positive HCC can have features of the epithelial–mesenchymal transition (EMT) and actin reorganization, increasing the metastatic potential through the promotion of migration and invasion. Each dotted arrow indicates TM4SF5-mediated effects on the pathological development or progression. SOCS1/3, suppressor of cytokine signaling 1/3; STAT3, signal transducer and activator of transcription 3; SIRT1, Sirtuin 1; SREBPs, sterol regulatory element binding proteins; CCL2/5, C-C motif chemokine ligand 2/5; TGFβ1, transforming growth factor β1.
